Florbetapir F-18 (USAN)
KEGG drug D09617
Also called: Amyvid (TN)

[Properties]
Formula: C20H25FN2O3
Exact mass: 359.1875
Mol weight: 360.42

[Efficacy]
Diagnostic

[Classification]
Anatomical Therapeutic Chemical (ATC) classification > V VARIOUS > V09 DIAGNOSTIC RADIOPHARMACEUTICALS > V09A CENTRAL NERVOUS SYSTEM > V09AX Other central nervous system diagnostic radiopharmaceuticals > V09AX05 Florbetapir (18F)
Therapeutic category of drugs in Japan > 4  Agents affecting cellular function > 43  Radioactive drugs > 430  Radioactive drugs > 4300  Radioactive drugs
New drug approvals in the USA [br08319.html] > New molecular entities and new therapeutic biological products
New drug approvals in Europe [br08329.html] > European public assessment reports (EPAR) authorised medicine
New drug approvals in Japan [br08318.html] > Drugs with new active ingredients
New drug approvals in the USA, Europe and Japan [br08328.html] > Approval dates by FDA, EMA and PMDA

[Comment]
PET imaging of amyloid plaque
Therapeutic category: 4300
ATC code: V09AX05
Product: D09617<JP/US>

[Cross-references]
CAS: 956103-76-7
PubChem: 124490357
LigandBox: D09617
